dTDP-4-dehydro-6-deoxy-alpha-D-glucopyranose 2,3-dehydratase
Rhea reaction RHEA:47972

Enzyme classification: EC 4.2.1.159, dTDP-4-dehydro-6-deoxy-alpha-D-glucopyranose 2,3-dehydratase
Equation: dTDP-4-dehydro-6-deoxy-alpha-D-glucose = dTDP-3,4-didehydro-2,6-dideoxy-alpha-D-glucose + H2O
Left side:
- dTDP-4-dehydro-6-deoxy-alpha-D-glucose [dTDP-4-dehydro-6-deoxy-α-D-glucose(2−)]: CHEBI:57649; formula C16H22N2O15P2, charge -2; SMILES Cc1cn([C@H]2C[C@H](O)[C@@H](COP(=O)([O-])OP(=O)([O-])O[C@H]3O[C@H](C)C(=O)[C@H](O)[C@H]3O)O2)c(=O)[nH]c1=O
Right side:
- dTDP-3,4-didehydro-2,6-dideoxy-alpha-D-glucose [dTDP-3,4-didehydro-2,6-dideoxy-α-D-glucose(2−)]: CHEBI:84540; formula C16H20N2O14P2, charge -2; SMILES Cc1cn([C@H]2C[C@H](O)[C@@H](COP(=O)([O-])OP(=O)([O-])O[C@@H]3CC(=O)C(=O)[C@@H](C)O3)O2)c(=O)[nH]c1=O
- H2O [water]: CHEBI:15377; formula H2O, charge 0; SMILES O
Reaction SMILES (left to right): CC1=CN([C@H]2C[C@H](O)[C@@H](COP(=O)([O-])OP(=O)([O-])O[C@H]3O[C@H](C)C(=O)[C@H](O)[C@H]3O)O2)C(=O)NC1=O>>CC1=CN([C@H]2C[C@H](O)[C@@H](COP(=O)([O-])OP(=O)([O-])O[C@@H]3CC(=O)C(=O)[C@@H](C)O3)O2)C(=O)NC1=O.[H]O[H]
Status: approved, chemically balanced.
Cross-references: KEGG R05518; MetaCyc RXN-16567
Comment: Multi-step reaction: RHEA:47976 and RHEA:47980

Enzymes curated in Swiss-Prot (4 proteins, 4 organisms):
- Amycolatopsis orientalis (Nocardia orientalis): evaA, dTDP-4-dehydro-6-deoxy-alpha-D-glucopyranose 2,3-dehydratase (O52793; experimental; PMID:11035791, PMID:23473392)
- Saccharopolyspora spinosa: spnO, dTDP-4-dehydro-6-deoxy-alpha-D-glucopyranose 2,3-dehydratase (Q9ALN6; experimental; PMID:18345667)
- Streptomyces antibioticus: oleV, dTDP-4-dehydro-6-deoxy-alpha-D-glucopyranose 2,3-dehydratase (Q9RR31; experimental)
- Streptomyces violaceoruber: gra-orf27, dTDP-4-dehydro-6-deoxy-alpha-D-glucopyranose 2,3-dehydratase (Q9ZA32; experimental)

Literature: PMID:11035791, PMID:18345667, PMID:20418422, PMID:10770761, PMID:11254130, PMID:11932454
